(+)-thujan-3-one (cpd39902) in ModelSEED biochemistry

formula C10H16O, charge 0; SMILES CC(C)[C@@]12CC(=O)[C@@H](C)[C@@H]1C2; InChIKey USMNOWBWPHYOEA-OYNCUSHFSA-N

Synonyms: (+)-3-Thujone; (+)-Thujone; (1R,4S,5S)-1-isopropyl-4-methylbicyclo[3.1.0]hexan-3-one; (1R,4S,5S)-4-methyl-1-(propan-2-yl)bicyclo[3.1.0]hexan-3-one; (1R,4S,5S)-thujan-3-one; (1S,4S,5R)-(+)-3-Thujanone; d-Isothujone; d-Thujone

ChEBI 50043

Formed in:
- NADP + (+)-thujan-3-ol <=> NADPH + H+ + (+)-thujan-3-one (rxn50066)
- NAD + (+)-thujan-3-ol <=> NADH + H+ + (+)-thujan-3-one (rxn50067)